MOMPP (Mitochondrial outer membrane permeabilization)
Signalling relations curated in SPIKE. Organism: Homo sapiens.
Resuted in CYTC release and apoptosome formation

- Upstream: Ca_2+ activates (+) MOMPP [Gorman 2008, PMID 18624755]
- Upstream: GZMB activates (+) MOMPP by indirect. 1). GrB cleaves and activates the cytosolic BH3-only protein Bid, which C-terminal proteolytic fragment, t(c)Bid, translocates to outer mitochondrial membrane and promotes its permeabilization. 2). The proteolytic disruption of the Mcl-1-Bim complex at OMM by GrB GrB cleaves the Mcl-1 component of the complex relieving the OMM-permeabilizing activity of Bim. 3) Deregulation of mitochondrial membrane potential by mitochondrial insertion of granzyme B and direct Hax-1 cleavage [Rousalova 2010, PMID 21042704] [Han 2010, PMID 20388708]